Pathway figure: Molecular and mechanistic insights into the gut-liver axis in K. pneumoniae infections: current advances and future directions
Paper: Molecular and mechanistic insights into the gut-liver axis in K. pneumoniae infections: current advances and future directions. Jie Deng, et al. Infect Immun. 2026 Apr;94(4). PMC13081725, F3
Text mining of the figure suggests these Homo sapiens genes: TLR4, MYD88, RHO, IRF3, AIM2, SYK, GAS6, AXL, RAB14

Caption: K. pneumoniae orchestrates intestinal inflammation through the coordinated activation and modulation of multiple signaling pathways in intestinal epithelial cells and macrophages. In intestinal epithelial cells, infection induces the expression of TLL1 and activates the TGF-β signaling pathway, enhancing bacterial adhesion and invasion. Activation of the TLR4-MyD88-NF-κB signaling pathway promotes the secretion of pro-inflammatory cytokines, including IL-6, while the Rho GTPase and PI3K/AKT signaling pathways drive cytoskeletal rearrangement, facilitating bacterial adhesion and invasion. In macrophages, K. pneumoniae activates TLR4-dependent type I interferon signaling through the TRAM-TRIF-IRF3 axis, upregulating SARM1 expression and triggering the p38-MAPK pathway, which promotes IL-10 release and suppresses AIM2 inflammasome-mediated IL-1β secretion. Additional regulatory mechanisms include the modulation of the Gas6-Axl signaling pathway to enhance intestinal tight junction integrity, activation of the SYK-IRG1-itaconate pathway, and negative feedback regulation of inflammation. Moreover, the PI3K/AKT/Rab14 axis is activated to inhibit phagosome-lysosome fusion, ensuring bacterial survival within the cell. Collectively, these signaling pathways contribute to immune dysregulation, barrier dysfunction, and promote immune evasion and bacterial translocation along the gut-liver axis
